Lactate affects neuronal excitation as a signal molecule in the brain
Metabolic Control of Epilepsy: A Promising Therapeutic Target for Epilepsy. Yanqing Fei, et al. Front Neurol. 2020;11:592514. PMC7753014, F2

Lactate affects neuronal excitation as a signal molecule in the brain. Lactate (LAC) affects neuronal excitation as a signal molecule in the brain. (A) Exogenous lactate was excitatory to locus coeruleus (LC) neurons via an unknown receptor-mediated pathway (). (B) Lactate over physiological levels acted as an inhibitor for cortical neurons a GPR81-mediated pathway (–). (C) Exogenous lactate (over physiological levels) induced an outward current mediated by G protein–gated inwardly rectifying potassium (GIRK) through activating GPR81, resulting in hyperpolarization and epileptiform firing decrease in the subicular neurons (). (D) Lactate could regulate acid-sensing ion channel−1a (ASIC1a) by decreasing pH to Stimulate inhibitory neuronal excitation (). AC, adenylate cyclase; PKA, protein kinase A; cAMP, cyclic adenosine monophosphate.
